A KEGG ortholog group

## Reactions catalysed
  UDP-D-galactose + Lc3Cer <=> UDP + Paragloboside (R05977)
  2 UDP-D-galactose + Core fucose <=> 2 UDP + G00017 (R05989)
  UDP-D-galactose + nLc5Cer <=> UDP + nLc6Cer (R06033)
  UDP-D-galactose + G13053 <=> UDP + G13054 (R09299)

## Pathways
  N-Glycan biosynthesis (map00510)
  Various types of N-glycan biosynthesis (map00513)
  Other types of O-glycan biosynthesis (map00514)
  Mannose type O-glycan biosynthesis (map00515)
  Glycosaminoglycan biosynthesis - keratan sulfate (map00533)
  Glycosphingolipid biosynthesis - lacto and neolacto series (map00601)
  Metabolic pathways (map01100)

## Modules
  Glycosphingolipid biosynthesis, neolacto-series, LacCer => nLc4Cer (M00071)
  N-glycan biosynthesis, complex type (M00075)

## Functional classification
  KEGG Orthology (KO) > Brite Hierarchies > Protein families: metabolism > Glycosyltransferases
  Enzymes > 2. Transferases > 2.4  Glycosyltransferases > 2.4.1  Hexosyltransferases > 2.4.1.38  beta-N-acetylglucosaminylglycopeptide beta-1,4-galactosyltransferase
  Enzymes > 2. Transferases > 2.4  Glycosyltransferases > 2.4.1  Hexosyltransferases > 2.4.1.90  N-acetyllactosamine synthase
  Glycosyltransferases > Glycan extension > Type 2 chain/Poly-N-acetyllactosamine
  Glycosyltransferases > Glycan extension > Glycolipid
  Glycosyltransferase reactions [br08203.html] > Galactosyltransferase reactions

Name of this ortholog: beta-1,4-galactosyltransferase 3
KEGG ortholog K07968
Symbol: B4GALT3
EC: 2.4.1.90, 2.4.1.38, 2.4.1.-

## Genes in model organisms
  Homo sapiens (human): B4GALT3
  Mus musculus (house mouse): B4galt3
  Caenorhabditis elegans (nematode): bre-4
  Rattus norvegicus (rat): B4galt3
  Danio rerio (zebrafish): si:dkey-199f5.8, b4galt3

## Cross-references
  GO: 0003945 0003831
  CAZy: GT7

## References
  Guo S et al. Galactosylation of N-linked oligosaccharides by human beta-1,4-galactosyltransferases I, II, III, IV, V, and VI expressed in Sf-9 cells. Glycobiology 11:813-20 (2001) doi:10.1093/glycob/11.10.813
